Reaction: Phosphatidylethanolamine (18:1(9Z)/18:3(5Z,9Z,12Z)) + H2O = 1-(9Z)-octadecenoyl,2-(5Z,9Z,12Z)-octadecatrienoyl-sn-glycerol 3-phosphate + ethanolamine
Not balanced or not checked.

The same reaction in each source database:
- BiGG: Ethanolamine + H+ + 1-(9Z)-octadecenoyl,2-(5Z,9Z,12Z)-octadecatrienoyl-sn-glycerol 3-phosphate = H2O H2O + Phosphatidylethanolamine (18:1(9Z)/18:3(5Z,9Z,12Z))
- ModelSEED: H2O + phosphatidylethanolamine (18:1(9Z)/18:3(5Z,9Z,12Z)) = H+ + Aminoethanol + 1-(9Z)-octadecenoyl,2-(5Z,9Z,12Z)-octadecatrienoyl-sn-glycerol 3-phosphate

Names: Phospholipase D (18:1(9Z)/18:3(5Z,12Z,15Z)); phospholipase D (18:1(9Z)/18:3(5Z,12Z,15Z)); R_PLPSD1819Z1835Z9Z12Z

Source identifiers: BiGG PLPSD1819Z1835Z9Z12Z, ModelSEED rxn35206
MetaNetX MNXR103035
